Dleu2 (MGI:MGI:1934030)
GO-CAM causal activity model. Organism: Mus musculus.

Annotated activities:
- Dleu2 acts causally upstream of or within negative regulation of neuron maturation [genetic interaction: PMID 23015435]
- Dleu2 has no recorded molecular function [no data found: GO_REF:0000015]
- Dleu2 acts causally upstream of or within negative regulation of neuron projection development [genetic interaction: PMID 23015435]
Other statements:
- Dleu2 has no recorded location [no data found: GO_REF:0000015]